Methylglyoxal degradation in Methylobacillus flagellatus (strain ATCC 51484 / DSM 6875 / VKM B-1610 / KT)

Class: Secondary metabolite metabolism

Sub-pathway: (R)-lactate from methylglyoxal
Step 2 of 2: Hydroxyacylglutathione hydrolase, gene gloB (Mfla_1481), UniProt Q1H188, EC 3.1.2.6
  an S-(2-hydroxyacyl)glutathione + H2O = a 2-hydroxy carboxylate + glutathione + H(+) [RHEA:21864]
  Cofactors: Zn(2+)
  Evidence for the pathway: by sequence model
